Sdc2
Organism: Mus musculus
Protein name: Syndecan-2

Ligands in cell-cell communication lists:
1. Csf2 (Granulocyte-macrophage colony-stimulating factor): listed by Baccin 2020, Cain 2020, CellTalkDB, ConnectomeDB2025, LIANA mouse consensus, NicheNet v1, OmniPath ligrecextra, Skelly 2018; inferred from the human pair; predicted; Cytokine; secreted ligand; curators' verdict: not expressed; PMID 10734053
2. Fgf2 (Fibroblast growth factor 2): listed by Baccin 2020, Cain 2020, CellTalkDB, ConnectomeDB2025, LIANA mouse consensus, NicheNet v1, OmniPath ligrecextra, Skelly 2018; inferred from the human pair; stimulation; Cytokine; secreted ligand; curators' verdict: not expressed; PMID 12761845, 11015614, 7524669, 16982797, 8609172, 8621465, 20382221
3. Tgfb1 (Transforming growth factor beta-1 proprotein): listed by Baccin 2020, Cain 2020, CellTalkDB, ConnectomeDB2025, LIANA mouse consensus, NicheNet v1, OmniPath ligrecextra, Skelly 2018; inferred from the human pair; predicted; Cytokine; secreted ligand; curators' verdict: correct; PMID 14976204
4. Fn1 (Fibronectin): listed by Baccin 2020, Cain 2020, ConnectomeDB2025, LIANA mouse consensus, NicheNet v1, OmniPath ligrecextra, Skelly 2018; inferred from the human pair; stimulation; ecm ligand; curators' verdict: correct; PMID 10772816
5. Hgf (Hepatocyte growth factor): listed by Baccin 2020, CellTalkDB, LIANA mouse consensus, NicheNet v1, OmniPath ligrecextra, Skelly 2018; predicted; GrowthFactor; secreted ligand; curators' verdict: not expressed; PMID 26381016, 8157651
6. Pf4 (Platelet factor 4): listed by Baccin 2020, Cain 2020, LIANA mouse consensus, NicheNet v1, OmniPath ligrecextra, Skelly 2018; predicted; Chemokine; secreted ligand; curators' verdict: not expressed; PMID 7524669
7. Kng1 (Kininogen-1): listed by Baccin 2020, Cain 2020, LIANA mouse consensus, NicheNet v1, OmniPath ligrecextra; predicted; secreted ligand; curators' verdict: correct; PMID 32196115, 10843988
8. Lama1 (Laminin subunit alpha-1): listed by Cain 2020, LIANA mouse consensus, NicheNet v1, OmniPath ligrecextra, Skelly 2018; predicted; PMID 32196115
9. Lama3 (Laminin subunit alpha-3): listed by Baccin 2020, Cain 2020, ConnectomeDB2025, LIANA mouse consensus, Skelly 2018; inferred from the human pair; secreted ligand; curators' verdict: not expressed; PMID 11373281
10. Mmp2 (72 kDa type IV collagenase): listed by Baccin 2020, Cain 2020, CellTalkDB, OmniPath ligrecextra, Skelly 2018; ecm ligand; curators' verdict: correct; PMID 17623663
11. Serpinc1 (Antithrombin-III): listed by Baccin 2020, Cain 2020, NicheNet v1, OmniPath ligrecextra, Skelly 2018; predicted; secreted ligand; curators' verdict: not expressed; PMID 1315572
12. Tnfsf13 (Tumor necrosis factor ligand superfamily member 13): listed by Baccin 2020, Cain 2020, LIANA mouse consensus, NicheNet v1, Skelly 2018; predicted; Cytokine; both ligand; curators' verdict: not expressed; PMID 15846369
13. Ptn (Pleiotrophin): listed by CellChatDB v2, CellTalkDB, ConnectomeDB2025, LIANA mouse consensus; PTN signalling; secreted signaling; inferred from the human pair; PMID 28356350, 25620911, 18599487, 39285301
14. Angptl4 (Angiopoietin-related protein 4): listed by CellChatDB v2, ConnectomeDB2025, LIANA mouse consensus; ANGPTL signalling; secreted signaling; PMID 29017031
15. Hras (GTPase HRas): listed by Cain 2020, OmniPath ligrecextra, Skelly 2018; stimulation; PMID 32196115, 16997272, 15752734
16. Apoc3 (Apolipoprotein C-III): listed by Cain 2020, Skelly 2018
17. Apoe (Apolipoprotein E): listed by LIANA mouse consensus, NicheNet v1; predicted
18. Fgf1 (Fibroblast growth factor 1): listed by ConnectomeDB2025, NicheNet v1; inferred from the human pair; predicted; PMID 7524669
19. Mdk (Midkine): listed by CellChatDB v2, LIANA mouse consensus; MK signalling; secreted signaling; PMID 28356350
20. A0A0R4J1N3: listed by OmniPath ligrecextra; PMID 27400128
21. A0A338P7D0: listed by OmniPath ligrecextra; PMID 32196115, 10843988
22. Apob (Apolipoprotein B-100): listed by NicheNet v1; predicted
23. Cxcl15 (C-X-C motif chemokine 15): listed by Cain 2020
24. Efnb1 (Ephrin-B1): listed by NicheNet v1; predicted
25. Efnb2 (Ephrin-B2): listed by NicheNet v1; predicted
26. Efnb3 (Ephrin-B3): listed by NicheNet v1; predicted
27. Hrg (Histidine-rich glycoprotein): listed by ConnectomeDB2025; inferred from the human pair; PMID 7524669
28. Kng2: listed by LIANA mouse consensus
29. Lamb1 (Laminin subunit beta-1): listed by NicheNet v1; predicted
30. Met (Hepatocyte growth factor receptor): listed by Cain 2020
31. Ptprj (Receptor-type tyrosine-protein phosphatase eta): listed by Baccin 2020; membrane ligand; curators' verdict: correct; PMID 21813734
32. Q5F2A4: listed by OmniPath ligrecextra; PMID 15846369
33. Serpina1a (Alpha-1-antitrypsin 1-1): listed by NicheNet v1; predicted
34. Trf: listed by NicheNet v1; predicted
35. Vegfa (Vascular endothelial growth factor A, long form): listed by CellTalkDB; PMID 30952866
36. Vtn (Vitronectin): listed by NicheNet v1; predicted